SynGO synapse annotation of Iqsec3
GO-CAM causal activity model. Organism: Mus musculus.
Rationale: Fig5 shows immunoEM of IQSEC3 (synArfGEF). Immunogold is selectively detected at the post-synaptic specialisation membrane of symmetric synapses. No quantification is offered.. Experimental description: M&M:"C57BL/6N male miceat postnatal 10-12 weeks transcardially fixed with 4% PFA.."

Annotated activities:
1. activity of Iqsec3 [electron microscopy, immunodetection assay: PMID 21198641]
   occurs in: postsynaptic specialization of symmetric synapse (part of olfactory bulb) [PMID 21198641]

2. activity of Iqsec3 [electron microscopy, immunodetection assay: PMID 21198641]
   occurs in: postsynaptic specialization of symmetric synapse (part of cerebellum) [PMID 21198641]

Gene products: Iqsec3